Alanine and Aspartate Metabolism in Methanosarcina barkeri str. Fusaro
Subsystem of iAF692, a genome-scale metabolic model of Methanosarcina barkeri str. Fusaro. It holds 16 reactions and 20 genes.

1. L-alanine transaminase, EC 2.6.1.2
   2-Oxoglutarate + L-Alanine <-> L-Glutamate + Pyruvate  (cytosol)
   Genes: Mbar_A1546

2. Aspartate transaminase, EC 2.6.1.1
   2-Oxoglutarate + L-Aspartate <-> L-Glutamate + Oxaloacetate  (cytosol)
   Genes: Mbar_A2080

3. Pyruvate carboxylase, EC 6.4.1.1
   ATP + Bicarbonate + Pyruvate -> ADP + H+ + Oxaloacetate + Phosphate  (cytosol)
   Genes: Mbar_A1587 and Mbar_A1586

4. Alanyl-tRNA synthetase, EC 6.1.1.7
   L-Alanine + ATP + TRNA(Ala) -> L-Alanyl-tRNA(Ala) + AMP + Diphosphate  (cytosol)
   Genes: Mbar_A1361 or Mbar_A2092

5. Homoserine dehydrogenase (NADPH), EC 1.1.1.3
   L-Homoserine + NADP+ <-> L-Aspartate 4-semialdehyde + H+ + NADPH  (cytosol)
   Genes: Mbar_A1898

6. Aspartate carbamoyltransferase, EC 2.1.3.2
   L-Aspartate + Carbamoyl phosphate -> N-Carbamoyl-L-aspartate + H+ + Phosphate  (cytosol)
   Genes: Mbar_A1168

7. Aspartate kinase, EC 2.7.2.4
   L-Aspartate + ATP -> 4-Phospho-L-aspartate + ADP  (cytosol)
   Genes: Mbar_A0861

8. Aspartate-semialdehyde dehydrogenase, EC 1.2.1.11
   4-Phospho-L-aspartate + H+ + NADPH -> L-Aspartate 4-semialdehyde + NADP+ + Phosphate  (cytosol)
   Genes: Mbar_A0760

9. Aspartyl-tRNA synthetase, EC 6.1.1.12, 6.1.1.23
   L-Aspartate + ATP + TRNA(Asp) -> AMP + L-Aspartyl-tRNA(Asp) + Diphosphate  (cytosol)
   Genes: Mbar_A3173

10. Adenylsuccinate lyase, EC 4.3.2.2
   N6-(1,2-Dicarboxyethyl)-AMP -> AMP + Fumarate  (cytosol)
   Genes: Mbar_A0673

11. Argininosuccinate lyase, EC 4.3.2.1
   N(omega)-(L-Arginino)succinate <-> L-Arginine + Fumarate  (cytosol)
   Genes: Mbar_A0004

12. Adenylosuccinate synthase, EC 6.3.4.4
   L-Aspartate + GTP + IMP -> N6-(1,2-Dicarboxyethyl)-AMP + GDP + 2 H+ + Phosphate  (cytosol)
   Genes: Mbar_A0403

13. Argininosuccinate synthase, EC 6.3.4.5
   L-Aspartate + ATP + L-Citrulline -> AMP + N(omega)-(L-Arginino)succinate + H+ + Diphosphate  (cytosol)
   Genes: Mbar_A2373 or MBd0198

14. L-asparaginase, EC 3.5.1.38, 3.5.5.4, 3.5.1.1
   L-Asparagine + H2O -> L-Aspartate + Ammonium  (cytosol)
   Genes: Mbar_A0003

15. Asparagine synthase (glutamine-hydrolysing), EC 6.3.5.4
   L-Aspartate + ATP + L-Glutamine + H2O -> AMP + L-Asparagine + L-Glutamate + H+ + Diphosphate  (cytosol)
   Genes: Mbar_A2257

16. Aspartate 1-decarboxylase, EC 4.1.1.15, 4.1.1.11
   L-Aspartate + H+ -> Beta-Alanine + CO2  (cytosol)
   Genes: Mbar_A0977 or Mbar_A2744

Genes: Mbar_A1168, Mbar_A0861, Mbar_A2080, Mbar_A3173, Mbar_A0673, Mbar_A0403, Mbar_A1546, Mbar_A1361, Mbar_A2092, Mbar_A0004, Mbar_A2373, MBd0198, Mbar_A0760, Mbar_A0003, Mbar_A2257, Mbar_A0977, Mbar_A2744, Mbar_A1898, Mbar_A1587, Mbar_A1586